TdaE, Flavoprotein dioxygenase (MITE MITE0000072; uniprot UPI0001633292, genpept AFO93376.1)

Organism: Phaeobacter inhibens DSM 17395
Cluster: tropodithietic acid, hydroxytropodithietic acid (MIBiG BGC0000932)

Reaction 1: dioxygenation. TdaE relies on its substrate as electron donor (rather than NAD(P)H) for O2 activation and covalent flavin-oxygen adduct formation. Then, TdaE incorporates both O2-derived oxygen atoms into the substrate most likely via transient FlN5OO and FlN5O species, thereby breaking the CoA thioester bond and epoxidizing the tropone ring. 
  CC(C)(COP(=O)(O)OP(=O)(O)OCC1OC(n2cnc3c(N)ncnc32)C(O)C1OP(=O)(O)O)C(O)C(=O)NCCC(=O)NCCSC(=O)C1=C(O)CC=CC=C1 => O=C(O)[C@@]12O[C@@H]1C=CC=CC2=O [intermediate]
  reaction SMARTS: [#6:17][C:16]([#6:18])([#6:19]-[#8:20][P:21]([#8:23])(=[O:22])[#8:24][P:25]([#8:27])(=[O:26])[#8:28]-[#6:29]-[#6:30]-1-[#8:34]-[#6:33](-[#6:32](-[#8:45])-[#6:31]-1-[#8:46][P:47]([#8:49])([#8:50])=[O:48])-[n:35]1[c:36][n:37][c:38]2[c:39](-[#7:44])[n:40][c:41][n:42][c:43]12)[#6:15](-[#8:51])-[#6:13](=[O:14])-[#7:12]-[#6:11]-[#6:10]-[#6:8](=[O:9])-[#7:7]-[#6:6]-[#6:5]-[#16:4]-[#6:2](=[O:3])-[#6:1]-1=[#6:53](-[#8:58])-[#6:54]-[#6:57]=[#6:56]-[#6:55]=[#6:52]-1>>[#8:71]-[#6:2](=[O:3])[C@@:1]12[#8:70]-[#6@@H:52]1-[#6:55]=[#6:56]-[#6:57]=[#6:54]-[#6:53]2=[O:58] |r,c:53,57,59,68,70|
  evidence: In vitro assay; doi:10.1021/jacs.1c04996

References: doi:10.1021/jacs.1c04996